arylamine glucosyltransferase
EC 2.4.1.71
Class: Transferases > Glycosyltransferases > Hexosyltransferases
Systematic name: UDP-glucose:arylamine N-D-glucosyltransferase
Also called: UDP glucose-arylamine glucosyltransferase; uridine diphosphoglucose-arylamine glucosyltransferase

## Reaction
* UDP-glucose + an arylamine = UDP + an N-D-glucosylarylamine

## Reactions in KEGG
* UDP-glucose + Aniline <=> UDP + N-D-Glucosylarylamine (R02388)

## Substrates
* UDP-glucose; arylamine

## Products
* UDP; N-D-glucosylarylamine

## History
* EC 2.4.1.71 created 1972

## References
* Frear DS. Herbicide metabolism in plants. I. Purification and properties of UDP-glucose:arylamine N-glucosyl-transferase from soybean. Phytochemistry 7:381-390 (1968)
